iCHOv1_DG44: ANDROGEN AND ESTROGEN SYNTHESIS AND METABOLISM
Organism: Cricetulus griseus
1 reaction.
The model file names no subsystems; reactions are grouped by the subsystem or pathway that their identifiers have in BiGG, VMH, KEGG or MetaCyc, so a group may be only a fragment of its pathway.

1. Quinine 3-Monooxygenase (RE1632C)
   Estradiol c + H+ + NADPH + O2 → H2O + 4,17 dihydroxy estradiol + NADP+  (cytosol)